2,4-Dinitrophenol (cpd01639) in ModelSEED biochemistry

formula C6H3N2O5, charge -1, mass 183.0; SMILES O=[N+]([O-])c1ccc([O-])c([N+](=O)[O-])c1; InChIKey UFBJCMHMOXMLKC-UHFFFAOYSA-M

Synonyms: 1-hydroxy-2,4-dinitrobenzene; 2,4-DNP; 2,4-Dinitrophenol ion(1-); 2,4-dinitrophenolate; alpha-dinitrophenol

KEGG C02496; MetaCyc CPD-8179; ChEBI 84561

Formed in:
- H2O + 1-methoxy-2,4-dinitrobenzene <=> H+ + Methanol + 2,4-Dinitrophenol (rxn44896, EC 3.3.2.14)
Consumed in:
- 2,4-Dinitrophenol + EG10603-MONOMER <=> CPLX0-7742 (rxn28724)
- NADH + 2 H+ + 2,4-Dinitrophenol <=> NAD + Nitrite + PNP (rxn46061)
- NADPH + H+ + 2,4-Dinitrophenol <=> NADP + 2,4-dinitrophenol hydride sigma-complex (rxn48017)